Complex: SELK multiprotein complex
Species: Homo sapiens
Database: CORUM
Functions: endoplasmic reticulum unfolded protein response; ERAD pathway
Cell line: HEK-293 cells
Purification: anti tag coimmunoprecipitation
Reference: PMID 22016385

Subunits (10):
- CANX (calnexin): Calnexin
- DDOST (dolichyl-diphosphooligosaccharide--protein glycosyltransferase non-catalytic subunit): Dolichyl-diphosphooligosaccharide--protein glycosyltransferase 48 kDa subunit
- DERL1 (derlin 1): Derlin-1
- DERL2 (derlin 2): Derlin-2
- RPN1 (ribophorin I): Dolichyl-diphosphooligosaccharide--protein glycosyltransferase subunit 1
- RPN2 (ribophorin II): Dolichyl-diphosphooligosaccharide--protein glycosyltransferase subunit 2
- SELENOK (selenoprotein K): Selenoprotein K
- SELENOS (selenoprotein S): Selenoprotein S
- STT3A (STT3 oligosaccharyltransferase complex catalytic subunit A): Dolichyl-diphosphooligosaccharide--protein glycosyltransferase subunit STT3A
- VCP (valosin containing protein): Transitional endoplasmic reticulum ATPase
